Organism: Chlorobaculum parvum (strain DSM 263 / NCIMB 8327) (Chlorobium vibrioforme subsp. thiosulfatophilum)

Sub-pathway: L-seryl-tRNA(Sec) from L-serine and tRNA(Sec)
Step 1 of 1: Serine--tRNA ligase, gene serS (Cpar_0623), UniProt B3QM90, EC 6.1.1.11
  tRNA(Ser) + L-serine + ATP = L-seryl-tRNA(Ser) + AMP + diphosphate + H(+) [RHEA:12292]
  tRNA(Sec) + L-serine + ATP = L-seryl-tRNA(Sec) + AMP + diphosphate + H(+) [RHEA:42580]
  Location: Cytoplasm
  Evidence for the pathway: by sequence model

Pathway: selenocysteinyl-tRNA(Sec) biosynthesis (aminoacyl-trna biosynthesis) in Chlorobaculum parvum (strain DSM 263 / NCIMB 8327) (Chlorobium vibrioforme subsp. thiosulfatophilum).
